Organism: Homo sapiens

Subunits:
Adapter molecule crk (CRK, UniProt P46108). The Crk-I and Crk-II forms differ in their biological activities. Crk-II has less transforming activity than Crk-I. Crk-II mediates attachment-induced MAPK8 activation, membrane ruffling and cell motility in a Rac-dependent manner. Involved in phagocytosis of apoptotic cells and cell motility via its interaction with DOCK1 and DOCK4. May regulate the EFNA5-EPHA3 signaling.
Crk-like protein (CRKL, UniProt P46109). May mediate the transduction of intracellular signals.
Alpha-type platelet-derived growth factor receptor (PDGFRA, UniProt P16234), EC 2.7.10.1. Receptor that binds both PDGFA and PDGFB and has a tyrosine-protein kinase activity
Rap guanine nucleotide exchange factor 1 (RAPGEF1, UniProt Q13905). Guanine nucleotide-releasing protein that binds to SH3 domain of CRK and GRB2/ASH. Transduces signals from CRK to activate RAS. Plays a role in the establishment of basal endothelial barrier function. Plays a role in nerve growth factor (NGF)-induced sustained activation of Rap1 and neurite outgrowth.

Enzyme or complex: CRKL-PDGFRA-CRK-RAPGEF1 complex